Organism: Leptospira biflexa serovar Patoc (strain Patoc 1 / Ames)

Sub-pathway: pyridoxine 5'-phosphate from D-erythrose 4-phosphate
Step 3 of 5: Phosphoserine aminotransferase, gene serC (LBF_2298), UniProt B0SCE2, EC 2.6.1.52
  O-phospho-L-serine + 2-oxoglutarate = 3-phosphooxypyruvate + L-glutamate [RHEA:14329]
  4-(phosphooxy)-L-threonine + 2-oxoglutarate = (R)-3-hydroxy-2-oxo-4-phosphooxybutanoate + L-glutamate [RHEA:16573]
  Cofactors: pyridoxal 5'-phosphate
  Location: Cytoplasm
  Evidence for the pathway: by sequence model
Step 5 of 5: Pyridoxine 5'-phosphate synthase, gene pdxJ (LBF_0458), UniProt B0SBH6, EC 2.6.99.2
  3-amino-2-oxopropyl phosphate + 1-deoxy-D-xylulose 5-phosphate = pyridoxine 5'-phosphate + phosphate + 2 H2O + H(+) [RHEA:15265]
  Location: Cytoplasm
  Evidence for the pathway: by sequence model

Pathway: pyridoxine 5'-phosphate biosynthesis (cofactor biosynthesis) in Leptospira biflexa serovar Patoc (strain Patoc 1 / Ames).
